17-hydroxy-3-oxochol-4-en-22-oyl-CoA (cpd41482) in ModelSEED biochemistry

formula C43H62N7O19P3S, charge -4; SMILES C[C@H](C(=O)SCCNC(=O)CCNC(=O)[C@H](O)C(C)(C)COP(=O)([O-])OP(=O)([O-])OC[C@H]1O[C@@H](n2cnc3c(N)ncnc32)[C@H](O)[C@@H]1OP(=O)([O-])[O-])C1(O)CC[C@H]2[C@@H]3CCC4=CC(=O)CC[C@]4(C)[C@H]3CC[C@@]21C; InChIKey UDFHRLPTSACVPG-NSEVOGSXSA-J

Synonyms: 17-hydroxy-3-ketopregn-4-en-20-carboxy-CoA(4-); 17-hydroxy-3-ketopregn-4-en-20-carboxy-coenzyme A(4-); 17-hydroxy-3-oxopregn-4-en-20-carboxy-coenzyme A(4-)

ChEBI 86028

Consumed in:
- 17-hydroxy-3-oxochol-4-en-22-oyl-CoA => H2O + 3-oxochola-4,17-dien-22-oyl-CoA (rxn52259)
- 17-hydroxy-3-oxochol-4-en-22-oyl-CoA <=> Propionyl-CoA + Androstenedione (rxn52324)